A KEGG ortholog group

Reactions catalysed:
  D-Mannonate <=> 2-Dehydro-3-deoxy-D-gluconate + H2O (R05606)

Pathways:
  Pentose and glucuronate interconversions (map00040)
  Metabolic pathways (map01100)
  Microbial metabolism in diverse environments (map01120)

Modules:
  Glucuronate degradation, glucuronate => pyruvate + glyceraldehyde-3P (M00061)

Functional classification:
  Enzymes > 4. Lyases > 4.2  Carbon-oxygen lyases > 4.2.1  Hydro-lyases > 4.2.1.8  this ortholog

This ortholog is mannonate dehydratase.
KEGG ortholog K08323
Symbol: rspA, manD
EC: 4.2.1.8

Genes in model organisms:
  Escherichia coli K-12 MG1655: rspA

Cross-references:
  COG: COG4948
  GO: 0008927

References:
  Rakus JF et al. Evolution of enzymatic activities in the enolase superfamily: D-Mannonate dehydratase from Novosphingobium aromaticivorans. Biochemistry 46:12896-908 (2007) doi:10.1021/bi701703w
  Sakihama Y et al. YdfH identified as a repressor of rspA by the use of reduced genome Escherichia coli MGF-01. Biosci Biotechnol Biochem 76:1688-93 (2012) doi:10.1271/bbb.120273
